Organism: Bacillus subtilis 168
Source: DBTBS 4.1

Genes
Genes Synonyms Direction Genome position Function COG ID
yrhI fatR - 2776297..2776881

 
yrhJ
- 2773117..2776281

 

Operon evidence: Genome analysis
Reference: Palmer CN, et al. (1999), Genbank U93874

Promoters

Binding factor Regulation Location Absolute position Binding seq.(cis-element) Experimental evidence
AbrB Negative ND ND ND Gustafsson MC, et al. (2001): RG
YrhI Negative ND ND ND Gustafsson MC, et al. (2001): RG
SigM Promoter ND ND ND Thackray PD, et al. (2003): RG

Terminator

Terminator sequence Absolute position Position from stop codon Free energy [kcal/mol] Downstream of
TAAAATCCCGCCAATCTGATTGGCGGGATTGCTTTGCATATGA
     >>>>>>>>>>   <<<<<<<<<<
2773858..2773880
-763..-741
-19.3
yrhJ

Regulated operon: yrhIJ
